The Acetogenic Electron Transfer Chain (A-ETC) Family (TC 5.B.16)

Transporter Classification Database family. Class 5: Transmembrane Electron Carriers; subclass 5.B: Transmembrane 1-electron transfer carriers.

The Acetogenic Electron Transfer Chain (A-ETC) Family

Acetogenic bacteria are a group of strictly anaerobic bacteria that make a living by acetate formation from two molecules of CO2 via the Wood-Ljungdahl pathway (WLP). The free energy change of this reaction is small and allows the synthesis of only a fraction of an ATP. Kremp et al. 2022 described an electron transport chain in the cytochrome- and quinone-containing acetogen Sporomusa ovata that leads from molecular hydrogen as an electron donor to an intermediate of the WLP, methylenetetrahydrofolate (methylene-tetrahydrofolate [THF]), as an electron acceptor. The catalytic site of the hydrogenase is periplasmic and likely linked cytochrome b to the membrane. The MetVF-type methylenetetrahydrofolate reductase links proteins MvhD and HdrCBA to the cytoplasmic membrane. Membrane preparations catalyzed the H2-dependent reduction of methylene-THF to methyl-THF. In this model, a transmembrane electrochemical H+ gradient is established by both scalar and vectorial protons that leads to the synthesis of 0.5 mol ATP/mol methylene-THF by a H+-F1Fo ATP synthase. This H2- and methylene-THF-dependent electron transport chain may be present in other cytochrome-containing acetogens as well and represents a third way of chemiosmotic energy conservation in acetogens, but only in addition to the well-established respiratory enzymes Rnf and Ech. Figure 6 in this paper shows the presumed electron transfer chain, which in order of electron receipt includes: 1, the hydrogenase (in the periplasm), 2, cytochrome b (crosses the membrane), 3, the quinone, 4, MvhD, 5, HdrA, 6, HdrC, 7. HdrB, 7, MetV, and 8, MetF. Not all of these proteins were found in the NCBI protein database.

Acetogenic bacteria grow by making acetate from CO2 and are considered the first life forms on Earth since they couple CO2 reduction to the conservation of energy. How this is achieved has been an enigma, but two respiratory enzymes, a ferredoxin:NAD+ oxidoreductase (Rnf) and a ferredoxin:H+ oxidoreductase (Ech), have been found in cytochrome-free acetogenic model bacteria. However, some acetogens contain cytochromes, and there has been a long-standing assumption of a cytochrome-containing electron transport chain in those acetogens. Kremp et al. 2022 provided evidence for a respiratory chain in Sporomusa ovata that has a cytochrome-containing hydrogenase as the electron donor and a methylenetetrahydrofolate reductase as the terminal electron acceptor. This is the third way of chemiosmotic energy conservation found in acetogens.